MNXR96748: Citrate transport via sodium symport

Reaction: citrate (MNXM1107752) [side 1] + Na(+) (MNXM27) [side 1] = citrate (MNXM1107752) [side 2] + Na(+) (MNXM27) [side 2]
Mass and charge balanced. Transport between compartments.
Compounds:
- citrate (MNXM1107752; chebi:16947), C6H5O7, charge -3, SMILES O=C([O-])CC(O)(CC(=O)[O-])C(=O)[O-]
- Na(+) (MNXM27; chebi:29101), Na, charge 1, SMILES [Na+]

The same reaction in each source database:
- BiGG CITt4_1 (Citrate transport via sodium symport): Citrate [cytosol] + Sodium [cytosol] = Citrate [extracellular] + Sodium [extracellular]
- BiGG CITt4pp_1 (Citrate transport via sodium symport periplasm): Citrate [cytosol] + Sodium [cytosol] = Citrate [periplasm] + Sodium [periplasm]
- MetaCyc TRANS-RXN-501 (citrate:Na+ symport): citrate [outside] + Na+ [outside] => citrate [inside] + Na+ [inside]
- ModelSEED rxn30467 (Citrate transport via sodium symport; CITt4_1): Citrate [outside] + Na+ [outside] = Citrate [inside] + Na+ [inside]
- VMH r1090: Sodium [extracellular] + Citrate [extracellular] => Sodium [cytosol] + Citrate [cytosol]
